Caption: A model for hypoxic induction of PAU gene expression. During hypoxic growth, when heme and ergosterol levels are low, membrane fluidity is altered. This change is proposed to activate the Hog1 MAPK cascade via the Sln1/Ssk1 pathway. In turn, activated Hog1 may induce PAU transcription directly, by translocating to the nucleus and activating transcription factors, or indirectly, by influencing signaling events in the cytoplasm, such as activation of Upc2. In addition, a SAGA-dependent, Hog1-independent pathway induces UPC2 transcription. The induction of PAU and other genes by this pathway is important in maintaining the cell wall and membrane in the absence of oxygen. Solid arrows indicate parts of the model strongly supported by our results; dashed arrows represent speculative consequences of Hog1 activation. We have left Mga2 out of the current model, pending further information on its relationship to the factors shown.
Paper: The Hog1 Mitogen-Activated Protein Kinase Mediates a Hypoxic Response in Saccharomyces cerevisiae. Mark J. Hickman, et al. Genetics. 2011 Jun;188(2):325-338. PMC3122313, F7
Pathway figure: F igure  7.—
